Pathway figure: The roles of the RuvBL1-RuvBL2 complex in regulating the FA DNA repair pathway
Paper: Abundance of the Fanconi anaemia core complex is regulated by the RuvBL1 and RuvBL2 AAA+ ATPases. Eeson Rajendra, et al. Nucleic Acids Res. 2014 Dec 16;42(22):13736-13748. PMC4267650, F6
Automatic matches of the figure's words to Homo sapiens gene names (unchecked): MTOR, TRRAP, ATM, ID2, SMG1, ATR, RUVBL1, RUVBL2
Automatic matches of the figure's words to Mus musculus gene names (unchecked): Mtor, Trrap, Atm, Id2, Atr, fa, Ruvbl1, Ruvbl2

Caption: Model for the roles of the RuvBL1-RuvBL2 complex in regulating the FA DNA repair pathway. The RuvBL1-RuvBL2 complex interacts with both PIKKs and the FA core complex to regulate their abundance (grey boxes). Interaction with the PIKKs is required for robust activation of the global DDR through regulation of ATM and ATR. RuvBL1-RuvBL2 binds to and controls the abundance of the FA core complex (independent of DNA damage), thereby mediating the ability of the FA core complex to monoubiquitinate the FANCI-FANCD2 heterodimer and to activate the FA DNA repair response to ICLs.
